Possible Homo sapiens genes, matched automatically to the figure's text: SMO, IHH, SHH, PTCH1, DHH

Caption: Diagram of the Hedgehog pathway. Patched-1 transmembrane receptor (Ptch-1) is a tumor suppressor that normally inhibits the smoothened receptor (Smo). When a Hedgehog protein binds to Ptch-1, this inhibition stops and Smo is activated, leading to cellular proliferation and tumorigenesis. Vismodegib binds to and inactivates Smo, inhibiting downstream signaling.
Paper: The best of the best: a review of select oculoplastic case series published in 2015. Jenny Temnogorod, et al. Digit J Ophthalmol. 2017;23(4):92-94. PMC5791627, F1
Pathway figure: Diagram of the Hedgehog pathway
